# 3-isopropylmalate dehydrogenase (LEU2, YCL018W, UniProt P04173); also called 3-IPM-DH, IMDH, Beta-IPM dehydrogenase

Organism: Saccharomyces cerevisiae S288C
EC: 1.1.1.85
Location: Cytoplasm
General function: Involved in magnesium ion binding
Specific function: Catalyzes the oxidation of 3-carboxy-2-hydroxy-4- methylpentanoate (3-isopropylmalate) to 3-carboxy-4-methyl-2- oxopentanoate. The product decarboxylates to 4-methyl-2 oxopentanoate

## Pathways
Valine, leucine and isoleucine biosynthesis (ec00290)

## Reactions
NAD + 3-Isopropylmalate => NADH + (2S)-2-Isopropyl-3-oxosuccinate + hydron

## Metabolites
NAD; NADH; 3-Isopropylmalate; Ketoleucine; NAD(+); (2S)-2-Isopropyl-3-oxosuccinate; hydron; Carbon dioxide

## Gene Ontology
Component: intracellular part; cytoplasm; cell part
Function: binding; 3-isopropylmalate dehydrogenase activity; nucleotide binding; ion binding; cation binding; metal ion binding; oxidoreductase activity; magnesium ion binding; oxidoreductase activity, acting on CH-OH group of donors; catalytic activity; oxidoreductase activity, acting on the CH-OH group of donors, NAD or NADP as acceptor; NAD or NADH binding
Process: branched chain family amino acid metabolic process; cellular metabolic process; cellular amino acid and derivative metabolic process; leucine metabolic process; cellular amino acid metabolic process; leucine biosynthetic process; oxidation reduction; metabolic process

## References
PMID 3010239, PMID 6330094, PMID 1574125, PMID 6396161, PMID 18407956